Early Phase of HIV Life Cycle
Signed pathway graph from Reactome. Organism: Homo sapiens.
Genes (2): FEN1, LIG1

- RTC with tRNA primer:RNA template is a complex of uncoated viral complex
- RTC with tRNA primer:RNA template activates or gives rise to (+) RTC with tRNA primer:RNA template
- Protease is released or formed from uncoated viral complex
- EMBL:AF033819 EMBL:AF033819 is released or formed from uncoated viral complex
- Nucleocapsid is released or formed from uncoated viral complex
- FEN1 activates or gives rise to (+) RTC with integration competent viral DNA
- LIG1 activates or gives rise to (+) RTC with integration competent viral DNA
- RTC with duplex DNA containing discontinuous plus strand flap activates or gives rise to (+) RTC with integration competent viral DNA